1-2-Beta-D-Glucans (cpd21747) in ModelSEED biochemistry

formula C42H70O36R2, charge 0; SMILES *O[C@@H]1O[C@H](CO)[C@@H](O)[C@H](O)[C@H]1O[C@@H]1O[C@H](CO)[C@@H](O)[C@H](O)[C@H]1O[C@@H]1O[C@H](CO)[C@@H](O)[C@H](O)[C@H]1O[C@@H]1O[C@H](CO)[C@@H](O)[C@H](O)[C@H]1O[C@@H]1O[C@H](CO)[C@@H](O)[C@H](O)[C@H]1O[C@@H]1O[C@H](CO)[C@@H](O)[C@H](O)[C@H]1O[C@@H]1O[C@H](CO)[C@@H](O)[C@H](O)[C@H]1O*

Synonyms: a 1,2-beta-D-glucan

MetaCyc 1-2-Beta-D-Glucans

Formed in:
- Phosphate + 1-2-Beta-D-Glucans <=> Glucose-1-phosphate + 1-2-Beta-D-Glucans (rxn60823)
Consumed in:
- H2O + 1-2-Beta-D-Glucans <=> Oligosaccharides (rxn17986, EC 3.2.1.71)